Staphylococcus aureus N315 (BioModels MODEL2007150001): Glucosinolate biosynthesis
Organism: Staphylococcus aureus
3 reactions and 1 gene.
The model assigns no subsystems; reactions are grouped by the KEGG pathway of their KEGG reaction, so a group may be only a fragment of its pathway.

- L-Leucine + 2-Oxoglutarate ⇌ 4-Methyl-2-oxopentanoate + L-Glutamate in the cytosol. L-Leucine:2-oxoglutarate aminotransferase (EC 2.6.1.6, 2.6.1.42, 2.6.1.67), encoded by SA0512.
- L-Valine + 2-Oxoglutarate ⇌ 3-Methyl-2-oxobutanoic acid + L-Glutamate in the cytosol. L-Valine:2-oxoglutarate aminotransferase (EC 2.6.1.6, 2.6.1.42), encoded by SA0512.
- L-Isoleucine + 2-Oxoglutarate ⇌ (S)-3-Methyl-2-oxopentanoic acid + L-Glutamate in the cytosol. L-Isoleucine:2-oxoglutarate aminotransferase (EC 2.6.1.42), encoded by SA0512.